dermatan sulfate degradation (metazoa) (MetaCyc pathway; reactions matched in BKMS-react)

1. dermatan sulfate containing 4-O-sulfo-N-acetyl-D-galactosamine and L-iduronate 2-O-sulfate = N-acetyl-beta-D-galactosamine + alpha-L-idopyranuronate + sulfate
   enzyme: no enzyme assigned
   note: This reaction is used for a display in a Glycan Builder-based pathway. It cannot be balanced.; natural substrates, generic
   ids: MetaCyc RXN-14881
Gene names in square brackets are Swiss-Prot proteins with that EC number.